RHEA:35883: 1-hexadecanoyl-sn-glycero-3-phospho-(1D-myo-inositol) + (9Z,12Z)-octadecadienoyl-CoA = 1-hexadecanoyl-2-(9Z,12Z-octadecadienoyl)-sn-glycero-3-phospho-(1D-myo-inositol) + CoA

Left side:
- 1-hexadecanoyl-sn-glycero-3-phospho-(1D-myo-inositol) [1-hexadecanoyl-sn--glycero-3-phospho-D-myo-inositol(1−)]: CHEBI:72833; formula C25H48O12P, charge -1; SMILES CCCCCCCCCCCCCCCC(=O)OC[C@@H](O)COP(=O)([O-])O[C@@H]1[C@H](O)[C@H](O)[C@@H](O)[C@H](O)[C@H]1O
- (9Z,12Z)-octadecadienoyl-CoA [linoleoyl-CoA(4−)]: CHEBI:57383; formula C39H62N7O17P3S, charge -4; SMILES CCCCC/C=C\C/C=C\CCCCCCCC(=O)SCCNC(=O)CCNC(=O)[C@H](O)C(C)(C)COP(=O)([O-])OP(=O)([O-])OC[C@H]1O[C@@H](n2cnc3c(N)ncnc32)[C@H](O)[C@@H]1OP(=O)([O-])[O-]
Right side:
- 1-hexadecanoyl-2-(9Z,12Z-octadecadienoyl)-sn-glycero-3-phospho-(1D-myo-inositol) [1-hexadecanoyl-2-(9Z,12Z-octadecadienoyl)-sn-glycero-3-phospho-D-myo-inositol(1−)]: CHEBI:72838; formula C43H78O13P, charge -1; SMILES CCCCC/C=C\C/C=C\CCCCCCCC(=O)O[C@H](COC(=O)CCCCCCCCCCCCCCC)COP(=O)([O-])O[C@@H]1[C@H](O)[C@H](O)[C@@H](O)[C@H](O)[C@H]1O
- CoA [coenzyme A(4−)]: CHEBI:57287; formula C21H32N7O16P3S, charge -4; SMILES CC(C)(COP(=O)([O-])OP(=O)([O-])OC[C@H]1O[C@@H](n2cnc3c(N)ncnc32)[C@H](O)[C@@H]1OP(=O)([O-])[O-])[C@@H](O)C(=O)NCCC(=O)NCCS
Reaction SMILES (left to right): CCCCCCCCCCCCCCCC(=O)OC[C@@H](O)COP(=O)([O-])O[C@@H]1[C@H](O)[C@H](O)[C@@H](O)[C@H](O)[C@H]1O.CCCCC/C=C\C/C=C\CCCCCCCC(=O)SCCNC(=O)CCNC(=O)[C@H](O)C(C)(C)COP(=O)([O-])OP(=O)([O-])OC[C@H]1O[C@@H](N2C=NC3=C2N=CN=C3N)[C@H](O)[C@@H]1OP(=O)([O-])[O-]>>CCCCC/C=C\C/C=C\CCCCCCCC(=O)O[C@H](COC(=O)CCCCCCCCCCCCCCC)COP(=O)([O-])O[C@@H]1[C@H](O)[C@H](O)[C@@H](O)[C@H](O)[C@H]1O.CC(C)(COP(=O)([O-])OP(=O)([O-])OC[C@H]1O[C@@H](N2C=NC3=C2N=CN=C3N)[C@H](O)[C@@H]1OP(=O)([O-])[O-])[C@@H](O)C(=O)NCCC(=O)NCCS
Status: approved, chemically balanced.
Specific form of: a 1-acyl-sn-glycero-3-phospho-(1D-myo-inositol) + an acyl-CoA = a 1,2-diacyl-sn-glycero-3-phospho-(1D-myo-inositol) + CoA (RHEA:33195)

Enzymes curated in Swiss-Prot (4 proteins, 4 organisms):
- Homo sapiens (Human): LCLAT1, Lysocardiolipin acyltransferase 1 (Q6UWP7; physiological direction left-to-right; experimental; PMID:19075029)
- Danio rerio (Zebrafish) (Brachydanio rerio): lclat1, Lysocardiolipin acyltransferase 1 (Q6NYV8; physiological direction left-to-right; by similarity)
- Gallus gallus (Chicken): LCLAT1, Lysocardiolipin acyltransferase 1 (Q5F3X0; physiological direction left-to-right; by similarity)
- Mus musculus (Mouse): Lclat1, Lysocardiolipin acyltransferase 1 (Q3UN02; physiological direction left-to-right; by similarity)

Literature: PMID:19075029
